Organism: Homo sapiens
Source: HGNC, mainclass

Members (5):
- SLC15A1, SLC15A2, SLC15A3, SLC15A4, SLC15A5

Category: Solute carrier family 15